Relations of Homo sapiens 3-(all-trans-nonaprenyl)benzene-1,2-diol in HumanCyc, through Pathway Commons
Pathway Commons derived these pairs by rule from the database's reactions. Any PMIDs belong to those reactions, and may not test the pair.

3-(all-trans-nonaprenyl)benzene-1,2-diol is used to produce 2-methoxy-6-(all-trans-nonaprenyl)phenol; S-adenosyl-L-homocysteine zwitterion.
3-(all-trans-nonaprenyl)benzene-1,2-diol reacts with S-adenosyl-L-methionine zwitterion.